7,8-dihydroneopterin triphosphate biosynthesis in Bartonella quintana (strain Toulouse) (Rochalimaea quintana)

Class: Cofactor biosynthesis

Sub-pathway: 7,8-dihydroneopterin triphosphate from GTP
Step 1 of 1: GTP cyclohydrolase 1, gene folE (BQ05540), UniProt Q6FZZ4, EC 3.5.4.16
  GTP + H2O = 7,8-dihydroneopterin 3'-triphosphate + formate + H(+) [RHEA:17473]
  Evidence for the pathway: by sequence model
